# Acatalasemia
KEGG disease H00203
Also called: Takahara disease
Category: Inherited metabolic disorder

Acatalasemia, also known as acatalasia, is an autosomal recessive peroxisomal disorder caused by deficiency of erythrocyte catalase that metabolizes both hydrogen peroxide and a variety of substrates such as ethanol, methanol, phenol and nitrites. Catalase has an important protective function against the toxic effects of peroxides generated in peroxisomes and removes them with high efficiency. The Japanese, Swiss, and Hungarian types of acatalasemia display differences in biochemical and genetic aspects. Takahara's disease shows progressive oral gangrene and formerly occurred in about half of Japanese acatalasemia patients.

## Genes
- CAT (catalase)

## Pathways
- Tryptophan metabolism (hsa00380)
- FoxO signaling pathway (hsa04068)
- Longevity regulating pathway (hsa04211)
- Peroxisome (hsa04146)

## Classification
- Human diseases in ICD-11 classification > 05 Endocrine, nutritional or metabolic diseases > Metabolic disorders > Inborn errors of metabolism > 5C57  Peroxisomal diseases

## Cross-references
- ICD-11: 5C57.Y
- MeSH: D020642
- OMIM: 614097

## References
- Ogata M et al. Mammalian acatalasemia: the perspectives of bioinformatics and genetic toxicology. Acta Med Okayama 62:345-61 (2008) doi:10.18926/AMO/30951
- Goth L et al. Catalase enzyme mutations and their association with diseases. Mol Diagn 8:141-9 (2004) doi:10.1007/bf03260057
- Goth L. A new type of inherited catalase deficiencies: its characterization and comparison to the Japanese and Swiss type of acatalasemia. Blood Cells Mol Dis 27:512-7 (2001) doi:10.1006/bcmd.2001.0415
- Schrader M and Fahimi HD. Peroxisomes and oxidative stress. Biochim Biophys Acta 1763:1755-66 (2006) doi:10.1016/j.bbamcr.2006.09.006
